Pathway figure: Agrin signaling and YAP in neuromuscular junction formation (NMJ) and liver cancer development
Paper: Agrin to YAP in cancer and neuromuscular junction. Wen-Cheng Xiong, et al. Trends Cancer. ;3(4):247-248. PMC5518631, Figure 1
Text mining of the figure suggests these Homo sapiens genes: NDUFA13, MUSK, LRP4

Caption: Agrin signaling and YAP in neuromuscular junction formation (NMJ) and liver cancer development. A, Agrin is released from motor nerve terminals to induce AChR clusters and to direct NMJ formation. YAP and β-catenin in muscles regulate both post- and pre-synaptic differentiation. B, Agrin serves as a mechanotransduction signal to activate YAP by suppressing the Hippo pathway and by stimulating integrin-focal adhesion (FA) and thus to promote liver cancer development.
